Organisms with evidence: Arabidopsis thaliana
Source: PlantCyc 17.0

Reaction steps:
1. GTP + 2 hydroxyl radical => 8-oxo-GTP + H2O (spontaneous)
2. 8-oxo-GTP + H2O => H+ + 8-oxo-GMP + pyrophosphate (EC 3.6.1.55)
   enzyme: 8-oxo-7,8-dihydro-guanosine-triphosphate pyrophosphohydrolase [Arabidopsis thaliana], encoded by AT1G68760; evidence: PMID 17804481, 12399474. Note: NUDX1 is a member of the nudix (NUcleotide DIphosphates linked to some moiety X) family of hydrolases. Although it was originally thought to act as an NADH pyrophosphatase based on assays performed in the presence of 5 mM Mn2+, subsequent analyses executed in the presence of Mg2+ indicate that in vivo this enzyme is may be bi-functional and active against 8-oxo-(d)GTP and dihydroneopterin triphosphate [PMID 15878881, 17804481, 15611104]. 8-oxo-(d)GTP can be formed spontaneously in the cell by reactive oxygen species. It can then be mis-incorporated into DNA or RNA and cause errors in DNA replication and transcription. Organisms, from bacteria to humans, therefore have enzymes like NUDX1 that can cleave the diphosphate group from these oxidized nucleotides and prevent them from being added to nascent DNA and RNA strands. NUDX1 also has similarity to a bacterial enzyme involved in folate synthase that acts on DHNTP. NUDX1 can catalyze the formation of DHNP from this compound, but kinetic analyses of the enzyme demonstrate that it prefers 8-oxo-(d)GTP and other nucleoside triphosphates to NUDX1 may form a dimer under native conditions. It has a kcat / Km of 1.0 x 10^4 s^-1 M^-1.
3. dGTP + 2 hydroxyl radical => 8-oxo-dGTP + H2O (spontaneous)
4. 8-oxo-dGTP + H2O => H+ + 8-oxo-dGMP + pyrophosphate (EC 3.6.1.55)
   enzyme: 8-oxo-7,8-dihydro-deoxyguanosine-triphosphate pyrophosphohydrolase [Arabidopsis thaliana], encoded by AT1G68760; evidence: PMID 17804481, 12399474. Note: NUDX1 is a member of the nudix (NUcleotide DIphosphates linked to some moiety X) family of hydrolases. Although it was originally thought to act as an NADH pyrophosphatase based on assays performed in the presence of 5 mM Mn2+, subsequent analyses executed in the presence of Mg2+ indicate that in vivo this enzyme is may be bi-functional and active against 8-oxo-(d)GTP and dihydroneopterin triphosphate [PMID 15878881, 17804481, 15611104]. 8-oxo-(d)GTP can be formed spontaneously in the cell by reactive oxygen species. It can then be mis-incorporated into DNA or RNA and cause errors in DNA replication and transcription. Organisms, from bacteria to humans, therefore have enzymes like NUDX1 that can cleave the diphosphate group from these oxidized nucleotides and prevent them from being added to nascent DNA and RNA strands. NUDX1 also has similarity to a bacterial enzyme involved in folate synthase that acts on DHNTP. NUDX1 can catalyze the formation of DHNP from this compound, but kinetic analyses of the enzyme demonstrate that it prefers 8-oxo-(d)GTP and other nucleoside triphosphates to NUDX1 may form a dimer under native conditions. It has a kcat / Km of 1.0 x 10^4 s^-1 M^-1.

Genes (1): AT1G68760

The pathway described above is: 8-oxo-(d)GTP detoxification I

Identifier: PWY-6502
Pathway class: 8-oxo-GTP and 8-oxo-dGTP Detoxification; Metabolic Clusters
Expected taxonomic range: Opisthokonta; Viridiplantae; Bacteria
References: PMID 15878881, 15611104, 17804481, 7819228, 1332067, 9311918, 15475388, 16863995

Summary:
General background Maintenance of genomic and transcriptomic integrity is a vital goal of all organisms. Cells are often subjected to reactive oxygen species (ROS), such as hydroxyl radical, that can arise from due to oxidative stress, ionizing radiation, and certain aspects of normal cellular metabolism. These ROS can modify nucletide bases and cause problems during DNA replication and RNA transcription. This damage can occur on free nucleotides or in the context of DNA or RNA macromolecules. Organisms have evolved several strategies for trying to combat the damage that can be caused by oxidative stress, including this pathway that is involved in eliminating a source of potentially mutagenic nucleotides before they can be used for DNA replication or mRNA transcription. Oxidation of the free GTP and dGTP can occur spontaneously in cells when a hydroxyl radical attacks the C8 position of the purine base guanine [PMID 16863995]. If the 8-oxo-7,8-dihydro-2'-dGTP is incorporated into DNA, it can mispair with a C or an A and lead to G:C ->T:A or A:T -> C:G transversions respectively, although the A:T to C:G transversion seems to be more common in vivo ([PMID 1309939]). Similarly, an 8-oxo-7,8-dihydro-2'-GTP can be incorrectly incorporated opposite an adenosine residue during RNA transcription [PMID 17804481]. To prevent these errors, a Nudix hydrolase acts to remove a pyrophophate group from the oxidized nucelotides, thus, rendering them incompetent for incorporation into DNA or RNA. It is important to note that there is evidence from humans that 8-oxo-7,8-dihydro-2'-dGMP cannot be re-phosphorylated by the guanylate kinase enzyme [PMID 7819228]. Oxidized (d)GTP appears to be a potentially major source of genetic lesions. Both mutant E.coli and eukaryotes show marked increases in DNA and RNA errors when this pathway is blocked. And the errors caused by the failure of this pathway may be linked to cancer and other DNA-damage related diseases [PMID 1309939, 17804481]. About this pathway The ROS-induced steps shown in this pathway occur spontaneously. The subsequent de-toxification of the damaged free nucleotides is carried out by the members of the Nudix family of hydrolases. MutT from E.coli was the first characterized protein shown to have this protective pyrophosphatase activity [PMID 9311918]. Homologs of this protein have been functionally characterized in species as distantly related as humans [PMID 1332067], the yeast S. cerevisiae [PMID 15475388], and Arabidopsis plants [PMID 15878881, 17804481] suggesting that this is a widely conserved pathway for preventing genomic and transcriptomic errors in the presence of ROS. In humans, 8-oxo-dGMP is further degraded to 8-oxo-deoxyguanosine which can exit through the cell membrane, and end up in the urine where it is used as a diagnostic measurement of oxidative stress [PMID 7819228]. It is unclear what downstream steps are used to remove or recycle 8-oxo-GMP or 8-oxo-dGMP in other organisms.
